Organism: Homo sapiens

Steps in order:

(1) RANKL,sRANKL trimer binds RANK
Inputs: TNFRSF11A [plasma membrane] + RANKL,sRANKL trimer [extracellular region]
Outputs: RANK:RANKL,sRANKL trimer [plasma membrane]
Receptor activator of the NF-kB (RANK also known as TNFRSF11A) is a type I transmembrane protein expressed on osteoclast precursors, dendritic cells and activated B cells, and in general RANK signalling promotes cell survival and differentiation. RANK and its ligand RANKL (TNFSF11) are key regulators of bone remodeling, and they are essential for the development and activation of osteoclasts (Nakagawa et al. 1998). RANK/RANKL interaction also regulates important immune functions, such as dendritic cell survival and lymphoid organogenesis (Sun 2011, Theill et al. 2002). RANKL (also known as TNFSF11) is a type II transmembrane protein, primarily expressed on the surface of activated T-cells, bone marrow stromal cells, and osteoblasts. Soluble form of RANKL (sRANKL) that arise from either proteolytic cleavage or alternative splicing have also been observed. Both the membrane bound and soluble forms of RANKL are assembled into functional homotrimers like other members of the TNFSF (Liu et al. 2010).
Where:
  RANKL,sRANKL trimer = any of RANKL trimer, sRANKL trimer
  RANKL trimer = complex of 3 TNFSF11
  sRANKL trimer = complex of 3 sRANKL (TNFSF11)
  RANK:RANKL,sRANKL trimer = complex of TNFRSF11A, RANKL,sRANKL trimer
PMID: 21173796, 9367155, 11861618, 20483727, 9878548
Next: step 2

(2) 2xRANK binds RANKL,sRANKL trimer:RANK
Inputs: 2 TNFRSF11A + RANK:RANKL,sRANKL trimer
Outputs: 3xRANK:RANKL,sRANKL trimer
Location: plasma membrane
The binding of RANKL trimer to RANK causes the trimerization of the receptor, which activates the signalling pathway and results in osteogenesis from progenitor cells and the activation of mature osteoclasts (Liu et al. 2010)
Where:
  3xRANK:RANKL,sRANKL trimer = complex of 3 TNFRSF11A, RANKL,sRANKL trimer
PMID: 9367155, 20483727
Next: step 3

(3) TRAFs bind RANK:RANKL
Inputs: cIAP1,2:TRAF2:TRAF3:NIK [cytosol] + 3xRANK:RANKL,sRANKL trimer [plasma membrane]
Outputs: 3xRANK:RANKL,sRANKL trimer:cIAP1,2:TRAF2:TRAF3:NIK [plasma membrane]
Upon activation, RANK on osteoclasts sends signals into the cells by recruiting adapter proteins like tumor necrosis factor receptor-associated factors (TRAFs) and mediates activation of noncanonical NF-kB signalling pathways (Novack et al. 2003, Chaisson ML et al. 2004, Vaira et al. 2007). RANK interacts with TRAFs 1, 2, 3, 5, and 6 however, only TRAF2, TRAF5, and TRAF6 are functionally competent to activate signaling pathways (Kanazawa & Kudi 2004, Galibert et al. 1998, Darnay et al.1999, Darnay et al. 2000).
Where:
  cIAP1,2:TRAF2:TRAF3:NIK = complex of TRAF2:cIAP1,2, TRAF3:NIK
  TRAF2:cIAP1,2 = complex of TRAF2, cIAP1,2
  cIAP1,2 = any of BIRC2, BIRC3
  TRAF3:NIK = complex of TRAF3, MAP3K14
  3xRANK:RANKL,sRANKL trimer:cIAP1,2:TRAF2:TRAF3:NIK = complex of cIAP1,2:TRAF2:TRAF3:NIK, 3xRANK:RANKL,sRANKL trimer
PMID: 15485831, 12939342, 18322009, 15824857, 10075662, 9852070

(4) LA,TNFSF14 binds LTBR
Inputs: LTBR + LTBR ligands
Outputs: LTBR:lymphotoxin,TNFSF14 trimer
Location: plasma membrane
Lymphotoxin-beta receptor (LTBR or TNFR3) is a tumor necrosis factor receptor superfamily (TNFRSF) member that is expressed in lymphoid stromal and epithelial cells and binds two members of the TNFSF, the lymphotoxin alpha/beta (LTA/B) heterotrimers, as well as homotrimeric TNFSF14 (LIGHT) (Rooney et al. 2000, Aggarwal 2003). Both ligands are cytokines produced by activated lymphocytes that plays an important role in the inflammatory and immunologic response. LTA is a product of stimulated T cells and can help elicit cytotoxic effects on cancer cells (Stopfer et al. 2004, Crowe et al. 1994, Mauri et al. 1998, Ware et al. 1992). LTBR (TNFR3) signalling mediates responses controlling cellular differentiation, development and maintenance of peripheral lymphoid organs, dendritic cell homeostasis, hepatic regeneration, interferon responses to pathogens, and death of mucosal derived carcinomas (Norris & Ware 2007, Schneider et al. 2004).
Where:
  LTBR ligands = any of TNFSF14 trimer, LTA1B2,LTA2B1
  TNFSF14 trimer = complex of 3 TNFSF14
  LTA1B2,LTA2B1 = any of LTA1B2, LTA2B1
  LTA1B2 = complex of 2 LTB, LTA
  LTA2B1 = complex of LTB, 2 LTA
  LTBR:lymphotoxin,TNFSF14 trimer = complex of LTBR, LTBR ligands
PMID: 8171323, 1281193, 10799510, 9462508, 17633025, 12949498
Next: step 5

(5) 2xLTBR binds LTBR:lymphotoxin,TNFSF14 trimer
Inputs: 2 LTBR + LTBR:lymphotoxin,TNFSF14 trimer
Outputs: 3xLTBR:lymphotoxin,TNFSF14 trimer
Location: plasma membrane
Homotrimeric TNF superfamily (TNFSF) ligands signal by inducing trimerization or higher order oligomerization of their cognate receptors. Upon binding its trivalent ligands lymphotoxin and LIGHT (TNFSF14), lymphotoxin-beta receptor (LTBR/TNFR3) undergoes ordered aggregation or clustering. Heterotrimeric lymphotoxin alpha1beta2 (LTA1B2) induces dimerization rather than trimerization of the LTBR. The crystal structure of this complex reveals that dimerization of LTBA is necessary and sufficient for signal transduction (Sudhamsu et al. 2013). Upon oligomerization, LTBR activates multiple signaling pathways including transcriptional factor NF kappa B (NF-kB), c-Jun N-terminal kinase (JNK), and cell death.
Where:
  3xLTBR:lymphotoxin,TNFSF14 trimer = complex of 2 LTBR, LTBR:lymphotoxin,TNFSF14 trimer
PMID: 24248355
Next: step 6

(6) TRAF2:TRAF1:cIAP1,2:TRAF3:NIK regulatory complex binds LTBR
Inputs: cIAP1,2:TRAF2:TRAF3:NIK [cytosol] + 3xLTBR:lymphotoxin,TNFSF14 trimer [plasma membrane]
Outputs: 3xLTBR:lymphotoxin,TNFSF14 trimer:cIAP1,2:TRAF2:TRAF3:NIK [plasma membrane]
After clustering or dimerisation lymphotoxin-beta receptor (LTBR) initiates signal transduction by recruiting different TNF receptor-associated factor (TRAF) adaptors to the cytoplasmic domain. LTBR directly binds to several TRAFs, including TRAF2 and TRAF3 through its TRAF-interacting peptide motif (VanArsdale et al. 1997, Nakano et al. 1996, Sanjo et al. 2010).
Mitogen-activated protein kinase kinase kinase 14 (MAP3K14 also named as NIK) is a central signalling component of the non-canonical pathway and a tight control of NIK activation by TRAFs is essential to achieve controlled activation of the noncanonical NF-kB signalling. In unstimulated cells ubiquitin:NIK E3 ligase complex catalyses K48-linked ubiquitination of NIK, leading to constitutive NIK degradation. The ubiquitin:NIK E3 ligase is a multisubunit complex comprised of TRAF3 and TRAF2 in association with cellular inhibitors of apoptosis (cIAP1,2). In the activated state the TRAF2:cIAP1,2:TRAF3:NIK complex is recruited to the receptor upon ligand binding whereupon TRAF2-mediated, K63-linked ubiquitination of cIAP1,2 switches its K48 ubiquitin ligase activity from NIK to TRAF3. The resultant TRAF3 degradation destabilizes the TRAF-cIAP complex, so allowing the accumulation of newly synthesised NIK (Razani et al. 2011, Sun 2011).
Where:
  3xLTBR:lymphotoxin,TNFSF14 trimer:cIAP1,2:TRAF2:TRAF3:NIK = complex of cIAP1,2:TRAF2:TRAF3:NIK, 3xLTBR:lymphotoxin,TNFSF14 trimer
PMID: 21173796, 20348096, 12571250, 9122217, 8663299

(7) CD40L binds CD40
Inputs: CD40LG trimer + CD40 trimer
Outputs: CD40:CD40L trimer
Location: plasma membrane
CD40 is a member of the Tumour Necrosis Factor receptor family and its ligand CD40L is a type II transmembrane protein of the TNF superfamily. The latter is expressed preferentially on T-cells and platelets. In the immune system, CD40-CD40L interaction affects some key processes such as immune cell activation, differentiation, proliferation, and apoptosis. CD40-CD40L interaction also upregulates costimulatory molecules (ICAM-1, VCAM-1, E-selectin, LFA-3, B7.1, B7.2, class II MHC, and CD40 itself).
Where:
  CD40LG trimer = complex of 3 CD40LG(1-261)
  CD40 trimer = complex of 3 CD40-1
  CD40:CD40L trimer = complex of CD40LG trimer, CD40 trimer
PMID: 16893496
Next: step 8

(8) TRAF2:TRAF1:cIAP1,2:TRAF3:NIK regulatory complex binds CD40
Inputs: cIAP1,2:TRAF2:TRAF3:NIK [cytosol] + CD40:CD40L trimer [plasma membrane]
Outputs: CD40:CD40L trimer:cIAP1,2:TRAF2:TRAF3:NIK [plasma membrane]
After its ligation with CD40 ligand (CD40L), CD40 is activated and triggers direct recruitment of multiple TRAF proteins and initiate non-canonical NF-kB pathway. TRAF1, TRAF2, TRAF3, and TRAF6, but not TRAF4 or TRAF5, shown to bind directly to the CD40 cytoplasmic domain (Pullen et al. 1998). TRAF2 is part of the regulatory complex which includes cellular inhibitor of apoptosis (cIAP) 1 and 2 and which in turn interacts with TRAF3 and NFkB-inducing kinase (NIK). In unstimulated cells this regulatory complex acts as a negative regulator of non-canonical NFkB pathway by constantly degrading NIK, whereas up on recruitment to CD40 this complex leads to accumulation of NIK (Elgueta et al. 2009, Schonbeck & Libby 2001).
Where:
  CD40:CD40L trimer:cIAP1,2:TRAF2:TRAF3:NIK = complex of cIAP1,2:TRAF2:TRAF3:NIK, CD40:CD40L trimer
PMID: 24298274, 12374738, 11229815, 19426221, 9718306

(9) sBAFF trimer binds BAFFR
Inputs: sBAFF trimer [extracellular region] + 3 TNFRSF13C [plasma membrane]
Outputs: 3xBAFFR:BAFF trimer [plasma membrane]
B cell activating factor of the TNF family (BAFF, also known as TNFSF13B) is a type II transmembrane protein that binds and predominantly activates its receptor BAFFR (TNFRSF13C) to transmit survival and growth signals to B cells (Li et al. 2008). BAFF is the most critical soluble factor for peripheral B-cell maturation and survival. BAFF is expressed by T cells, macrophages and dendritic cells, but not B cells. BAFF is primarily synthesised as membrane-bound but is proteolytically processed at furin consensus sequence to produce soluble protein. Processed, soluble BAFF adopts a usual trimeric form that appears to be the primary bioactive form of BAFF, but it is the only member of the family that can also further assemble as an ordered, capsid-like structure comprising twenty trimers. A trimeric BAFF ligand binds to three independent BAFFR (TNFRSF13C) receptor to initiate signalling (Liu et al. 2002, 2003, Mackay & Schneider 2009). BAFFR is predominantly expressed in B cells and contains a typical TNF receptor-associated factor (TRAF)-binding sites in their cytoplasmic domains which interacts with TRAF3 but not TRAF2 upon ligand interaction (Morrison et al. 2005). BAFF can also bind to other TNF superfamily (TNFSF) members, B cell maturation antigen (BCMA also known as TNFRSF17) and transmembrane activator and CAML interactor (TAC also known as TNFRSF13B) (Gross et al. 2000).
Where:
  sBAFF trimer = complex of 3 sBAFF (TNFSF13B)
  3xBAFFR:BAFF trimer = complex of sBAFF trimer, 3 TNFRSF13C
PMID: 10359578, 10801128, 18606652, 19521398, 24432023, 11853672, 15644327, 12721620, 15368291
Next: step 10

(10) TRAF3 binds BAFFR:BAFF
Inputs: cIAP1,2:TRAF2:TRAF3:NIK [cytosol] + 3xBAFFR:BAFF trimer [plasma membrane]
Outputs: 3xBAFFR:BAFF trimer:TRAF3:NIK [plasma membrane]
In the absence of BAFFR (TNFSF13C) ligation to BAFF (TNFSF13B) ligand, NFkB-inducing kinase (NIK) forms a complex with TNF receptor associated factor 3 (TRAF3) and TRAF2 which exists in a preassembled complex with cellular Inhibitor of apoptosis 1 (cIAP1) and cIAP2 in the cytosol. cIAP1/2 targets NIK for degradation by ubiquitylation, there by inhibiting non-canonical NFkB pathway (Vallabhapurapu et al. 2008, Zarnegar et al. 2008). Upon BAFF trimer binding to BAFFR, TRAF3 but not TRAF2 is recruited to the receptor via a 'PVPAT' binding site. This unique feature of BAFFR to recruit TRAF3 instead of TRAF2 is primarily due to its possession of an atypical TRAF-binding sequence (Morrison et al 2005). Following recruitment to BAFFR, TRAF3 undergoes proteasomal degradation, a process which requires TRAF2 and cIAP1/2.
Where:
  3xBAFFR:BAFF trimer:TRAF3:NIK = complex of cIAP1,2:TRAF2:TRAF3:NIK, 3xBAFFR:BAFF trimer
PMID: 18997794, 15585864, 15644327, 18997792

(11) TWEAK binds FN14
Inputs: 3 TNFRSF12A [plasma membrane] + sTWEAK,TWEAK homotrimers [extracellular region]
Outputs: 3xFN14:sTWEAK,TWEAK homotrimer [plasma membrane]
The cytokine tumor necrosis factor-like weak inducer of apoptosis (TWEAK or TNFSF12) is a member of the TNF superfamily (TNFSF) that contribute to acute kidney injury (AKI) and chronic kidney disorder (CKD), where it has been shown to regulate cell death, inflammation, and fibrosis through activation of the TWEAK receptor fibroblast growth factor-inducible 14 (FN14 or TNFRSF12A). FN14 (TNFRSF12A) is a type I transmembrane and the smallest member of the TNF receptor super family. TWEAK mediates NF-kappaB activation to promote angiogenesis and the proliferation of endothelial cells via its binding to FN14 (TNFSF12A) (Poveda et al. 2013, Lynch et al. 1999, Wiley et al. 2001, Wiley & Winkles 2003). Both membrane bound and soluble forms of TWEAK form homotrimers and have been shown to be able to bind to three monomers of receptor FN14 and trigger signalling (Roos et al. 2010).
Where:
  sTWEAK,TWEAK homotrimers = any of TWEAK trimer, sTWEAK trimer
  TWEAK trimer = complex of 3 TNFSF12
  sTWEAK trimer = complex of 3 sTWEAK (TNFSF12)
  3xFN14:sTWEAK,TWEAK homotrimer = complex of 3 TNFRSF12A, sTWEAK,TWEAK homotrimers
PMID: 23667509, 19241374, 10085077, 20385556, 12787562, 11728344
Next: step 12

(12) TRAF2:cIAP1/2 complex binds FN14:TWEAK
Inputs: cIAP1,2:TRAF2:TRAF3:NIK [cytosol] + 3xFN14:sTWEAK,TWEAK homotrimer [plasma membrane]
Outputs: 3xFn14:TWEAK:cIAP1,2:TRAF2:TRAF3:NIK [plasma membrane]
The FN14 (TNFRSF12A) intracellular domain lacks the characteristic death domain of TNF receptor superfamily (TNFRSF) but contains TNFR-associated factor (TRAF) binding sites. Upon TWEAK binding, FN14 recruits TRAF2 and TRAF3 to activate both canonical and non-canonical nuclear factor-kappa B (NF-kB) pathway (Brown et al. 2003, Saitoh et al. 2003, Sanz et al. 2010). NF-kB activation plays a key role in TWEAK-elicited inflammatory responses. TWEAK/FN14 binding induces NIK activation through targeting the degradation of TRAF2/cellular inhibitor of apoptosis (cIAP) 1 and 2 complex (Vince et al. 2008). TWEAK activation of the non-canonical NF-kB pathways promotes inflammatory responses in tubular cells. In cultured renal tubular cells TWEAK increases nuclear RelB/p52 accumulation, RelB and p52 DNA-binding activity, and NIK- and RelB-dependent CCL21 and CCL19 expression (Poveda et al. 2010).
Where:
  3xFn14:TWEAK:cIAP1,2:TRAF2:TRAF3:NIK = complex of cIAP1,2:TRAF2:TRAF3:NIK, 3xFN14:sTWEAK,TWEAK homotrimer
PMID: 12529173, 18606850, 20126461, 12840022, 24339827

Members (17): BIRC2, BIRC3, CD40, CD40LG, LTA, LTB, LTBR, MAP3K14, TNFRSF11A, TNFRSF12A, TNFRSF13C, TNFSF11, TNFSF12, TNFSF13B, TNFSF14, TRAF2, TRAF3

Name of the pathway: TNF receptor superfamily (TNFSF) members mediating non-canonical NF-kB pathway
Reactome R-HSA-5676594; GO: tumor necrosis factor-mediated signaling pathway (GO:0033209)

Parent pathway: TNFR2 non-canonical NF-kB pathway

Activation of NF-kB is fundamental to signal transduction by members of the TNFRSF. Expression of NF-kB target genes is essential for mounting innate immune responses to infectious microorganisms but is also important for the proper development and cellular compartmentalization of secondary lymphoid organs necessary to orchestrate an adaptive immune response.
NF-kB transcription factor family is activated by two distinct pathways: the canonical pathway involving NF-kB1 and the non-canonical pathway involving NF-kB2. Unlike NF-kB1 signalling, which can be activated by a wide variety of receptors, the NF-kB2 pathway is typically activated by a subset of receptor and ligand pairs belonging to the tumor necrosis factor receptor (TNF) super family (TNFRSF) members. These members include TNFR2 (Rauert et al. 2010), B cell activating factor of the TNF family receptor (BAFFR also known as TNFRSF13C) (Kayagaki et al. 2002, CD40 (also known as TNFRSF5) (Coope et al. 2002, lymphotoxin beta-receptor (LTBR also known as TNFRSF3) (Dejardin et al. 2002), receptor activator for nuclear factor kB (RANK also known as TNFRSF11A) (Novack et al. 2003), CD27 and Fibroblast growth factor-inducible immediate-early response protein 14 (FN14 also known as TNFRSF12A) etc. These receptors each mediate specific biological roles of the non-canonical NF-kB. These non-canonical NF-kB-stimulating receptors have one thing in common and is the presence of a TRAF-binding motif, which recruits different TNF receptor-associated factor (TRAF) members, particularly TRAF2 and TRAF3, to the receptor complex during ligand ligation (Grech et al. 2004, Bishop & Xie 2007). Receptor recruitment of these TRAF members leads to their degradation which is a critical step leading to the activation of NIK and induction of p100 processing (Sun 2011, 2012).
PMID: 21173796, 15539150, 12374738, 18997794, 22435551, 17917053, 12387745, 20038584, 22017430, 12387744